An enzyme

## Reaction
- nicotinate D-ribonucleotide + phenol = nicotinate + phenyl 5-phospho-alpha-D-ribofuranoside

## Reactions in KEGG
- Nicotinate D-ribonucleotide + Phenol <=> Nicotinate + Phenyl 5-phospho-alpha-D-ribofuranoside + H+ (R10608)

## Substrates
- nicotinate D-ribonucleotide; phenol

## Products
- nicotinate; phenyl 5-phospho-alpha-D-ribofuranoside

This enzyme is nicotinate D-ribonucleotide:phenol phospho-D-ribosyltransferase.
EC 2.4.2.55
Class: Transferases > Glycosyltransferases > Pentosyltransferases
Systematic name: nicotinate D-ribonucleotide:phenol phospho-D-ribosyltransferase
Also called: ArsAB

## Comment
- The enzyme is involved in the biosynthesis of phenolic cobamides in the Gram-positive bacterium Sporomusa ovata. It can also transfer the phospho-D-ribosyl group to 4-methylphenol and 5,6-dimethylbenzimidazole. The related EC 2.4.2.21, nicotinate-nucleotide dimethylbenzimidazole phosphoribosyltransferase, also transfers the phospho-D-ribosyl group from nicotinate D-ribonucleotide to 5,6-dimethylbenzimidazole, but shows no activity with 4-methylphenol or phenol.

## Orthologs
- nicotinate D-ribonucleotide:phenol phospho-D-ribosyltransferase (arsAB, K21299)

## History
- EC 2.4.2.55 created 2013

## References
- Chan CH and Escalante-Semerena JC. ArsAB, a novel enzyme from Sporomusa ovata activates phenolic bases for adenosylcobamide biosynthesis. Mol Microbiol 81:952-67 (2011) PMID:21696461
